A compound

[Properties]
Formula: C8H7NS
Exact mass: 149.0299
Mol weight: 149.22

[Reactions]
Benzyl thiocyanate <=> this compound (R04010, EC 5.99.1.1)

[Pathways]
Glucosinolate biosynthesis (map00966)
Biosynthesis of secondary metabolites (map01110)

Name of this compound: Benzyl isothiocyanate
KEGG compound C03098

[Cross-references]
CAS: 622-78-6
PubChem: 5996
ChEBI: 17484
KNApSAcK: C00007675 C00032761
J-GLOBAL: J6.842J
